Molecular mechanism of ferroptosis induced by ASIC1a in chondrocytes
Inhibition of ASIC1a reduces ferroptosis in rheumatoid arthritis articular chondrocytes via the p53/NRF2/SLC7A11 pathway. Jie Tang, et al. FASEB J. 2025 Jan 06;39(1). PMC11712546, F5

Schematic representation of the molecular mechanism of ferroptosis induced by ASIC1a in chondrocytes. ASIC1a mediates Ca2+ influx, activating the p53/NRF2/SLC7A11 pathway and Fe2+ accumulation, thereby inducing ferroptosis in chondrocytes
